# mig (Medium-chain acyl-CoA ligase Mig, O33855), Mycobacterium avium

Lipid metabolism enzyme curated in SwissLipids (SLP:000000974). Curated reactions: 3.

- octanoate + ATP + CoA => octanoyl-CoA + diphosphate + AMP [RHEA:33632]
- dodecanoate + ATP + CoA => dodecanoyl-CoA + diphosphate + AMP [RHEA:33624]
- ATP + CoA + tetradecanoate => AMP + diphosphate + tetradecanoyl-CoA [RHEA:33620]